Sphingosine
organism not stated, Comparative Toxicogenomics Database, MeSH D013110

Interactions in context:
- Sphingosine inhibits the reaction [INS protein results in increased transport of Deoxyglucose] (PMID 2673889)
